7-(5-amino-3,6-dioxocyclohexa-1,4-dien-1-yl)-7-hydroxy-2,6-dimethyl-3,5-dioxoheptanoyl-[streptovaricin PKS] (cpd48854) in ModelSEED biochemistry

formula C29H41N4O14PR2S, charge 0; SMILES *[NH2+][C@@H](COP(=O)([O-])OCC(C)(C)[C@@H](O)C(=O)NCCC(=O)NCCSC(=O)C(C)C(=O)CC(=O)C(C)C(O)C1=CC(=O)C=C(N)C1=O)C(*)=O

MetaCyc Ox-Tetraketide-Streptovaricin-PKS

Formed in:
- Acceptor + 7-(3-amino-2,5-dihydroxyphenyl)-7-hydroxy-2,6-dimethyl-3,5-dioxoheptanoyl-[streptovaricin PKS] <=> Donor-H2 + 7-(5-amino-3,6-dioxocyclohexa-1,4-dien-1-yl)-7-hydroxy-2,6-dimethyl-3,5-dioxoheptanoyl-[streptovaricin PKS] (rxn57494)
Consumed in:
- 6 NADPH + 12 H+ + Malonyl-CoA + 6 D-methylmalonyl-CoA + 7-(5-amino-3,6-dioxocyclohexa-1,4-dien-1-yl)-7-hydroxy-2,6-dimethyl-3,5-dioxoheptanoyl-[streptovaricin PKS] <=> 3 H2O + 6 NADP + 7 CoA + 7 CO2 + an undecaketide-[streptovaricin-PKS] (rxn57771)